GLT8D2 (Homo sapiens): relations recorded in Comparative Toxicogenomics Database
This database curates links between chemicals and genes. Its gene-to-gene pairs are inferred by rule, often only because both genes are linked to the same chemical, so the cited papers may not show a direct effect.

GLT8D2 has its expression controlled by NOG [PMID 27188386].
GLT8D2 is affected by 17beta-estradiol [PMID 22574217]; CGP 52608 [PMID 28238834]; all-trans-retinoic acid [PMID 21934132]; belinostat [PMID 27188386]; benzo[a]pyrene [PMID 27901495]; benzo[e]pyrene [PMID 30157460]; bisphenol A [PMID 31601247]; cadmium atom [PMID 35301059]; calcitriol [PMID 26485663]; dorsomorphin [PMID 27188386]; doxorubicin [PMID 29803840]; entinostat [PMID 26272509, 27188386]; fulvestrant [PMID 31601247]; hydroquinone O-beta-D-glucopyranoside [PMID 17103032]; methapyrilene [PMID 30157460]; methylmercury chloride [PMID 28001369]; nickel atom [PMID 24768652, 25583101]; silicon dioxide [PMID 25895662]; sodium arsenite [PMID 22714537]; temozolomide [PMID 31758290]; testosterone [PMID 33359661]; trichostatin A [PMID 24935251, 26272509, 27188386]; triclosan [PMID 30510588]; valproic acid [PMID 19101580, 23179753, 24383497, 25979313, 26272509, 27188386 and 1 more]; vorinostat [PMID 27188386].
GLT8D2 is in a complex with RORA.